Autophagy
Staying Young At Heart: Autophagy and Adaptation to Cardiac Aging. Leonardo J. Leon, et al. J Mol Cell Cardiol. ;95:78-85. PMC4860161, Figure 1

Overview of autophagy. A) The PI3K/Akt signaling pathway regulates autophagy through actions on PRAS40 in the mTORC1 complex. Akt can also indirectly promote mTORC1 activity through direct inhibition of the mTORC1 repressor TSC1/2. During nutrient limiting conditions, the energy sensor AMPK acts on both TSC1/2 and mTORC1 to inhibit autophagy. B) Upon activation of autophagy, the ULK1 complex activates the Class III PI3K complex (Beclin1-VPS34-VPS15) which is responsible for initiating formation of the phagophore. Subsequent elongation of the phagophore is regulated by two ubiquitin-like conjugation systems, Atg5-Atg12-Atg16L and LC3. After engulfing cargo, the autophagosome fuses with a lysosome to form the autolysosome. The sequestered cargo and the inner membrane of the autophagosome are degraded by lysosomal hydrolases. The LC3-II on the outer membrane of the autophagosome is detached after fusion with the lysosome.

Candidate Homo sapiens genes, from OCR of the figure and alias matching: MTOR, ATG5, ATG12, ULK1
